Transcription factor: Rfx5 (regulatory factor X, 5 (influences HLA class II expression))
Species: Mus musculus
Database: TRRUST v2
Content: regulatory links found by sentence-based text mining and checked by hand

Targets, direction not stated (8):
- H2-DMa (histocompatibility 2, class II, locus DMa): PMID 11258423
- H2-Aa (histocompatibility 2, class II antigen A, alpha): PMID 11258423
- H2-Oa (histocompatibility 2, O region alpha locus): PMID 11258423
- H2-Eb1 (histocompatibility 2, class II antigen E beta): PMID 11258423
- H2-DMb1 (histocompatibility 2, class II, locus Mb1): PMID 11258423
- H2-Ob (histocompatibility 2, O region beta locus): PMID 11258423
- H2-Ab1 (histocompatibility 2, class II antigen A, beta 1): PMID 11258423
- H2-Ea (histocompatibility 2, class II antigen E alpha): PMID 11258423
